# HNRNPL (heterogeneous nuclear ribonucleoprotein L)

Organism: Homo sapiens
Source: PhosphoSitePlus regulatory sites

Modified sites with a known effect (3):
- S52 phosphorylation: GRYYGGGsEGGRAPK | process: carcinogenesis, altered; cell growth, altered | note: regulates the alternative splicing of caspase-9 | PMID 20972334
- Y359 phosphorylation: HRRGPSRyGPQYGHP | domain RRM_5 | function: protein stabilization; intracellular localization | process: translation, induced; translation, inhibited | protein binding: hnRNP A2/B1 (induced) | PMID 23976881; 28520992
- S544 phosphorylation: GKSERSSsGLLEWES | function: molecular association, regulation | other binding: RNA (effect not reported) | PMID 22570490

Protein type: RNA splicing; RNA-binding
UniProt: P14866
